n-TUtca2 mouse PMID:19863805
GO-CAM causal activity model. Organism: Mus musculus.
Gene products: n-TUtca2

Activities:
1. activity of n-TUtca2 [mutant phenotype: PMID 19863805]
   occurs in: macrophage [PMID 19863805]
   is causally upstream of or within gene expression [mutant phenotype: PMID 19863805]

2. activity of n-TUtca2 [mutant phenotype: PMID 19863805]
   is causally upstream of or within macrophage migration [mutant phenotype: PMID 19863805]